Relations of Homo sapiens LINC02241 in Comparative Toxicogenomics Database, through Pathway Commons

LINC02241 is affected by aflatoxin B1 [PMID 30157460]; benzo[a]pyrene [PMID 30157460]; benzo[e]pyrene [PMID 30157460]; methapyrilene [PMID 30157460].